A glycan

Properties:
- Mass: 633.6
- Composition: (Gal)1 (Glc)1 (Neu5Ac)1

This glycan is 3'-Sialyllactose.
KEGG glycan G00436
Also called: 3'-SL; Sialyllactose; (Gal)1 (Glc)1 (Neu5Ac)1

Cross-references:
- CCSD
- 202 203 2357 2432 3038 3392 4051 4052 4053 4646 5115 7087 7977 8491 8507 8875 8900 9087 9174 10182 10862 10979 11007 11190 12248 13268 13289 13335 13642 13892 13979 14069 14145 14184 14196 14260 14585 14978 15350 15607 15836 15958 15962 16067 16125 16174 16309 16548 16665 17002 17461 17820 18945 19000 19417 19506 19514 20453 20708 20909 21229 21435 21442 21646 21718 21933 21936 22347 22454 22646 23335 23781 23850 24100 24105 24231 24303 24340 25162 25235 25439 25480 25715 25716 25808 26173 26174 26352 26647 26801 27322 27531 27558 27562 27618 27662 27748 28260 28806 28898 28986 29189 29207 29873 30008 30303 30508 30866 30869 30919 31241 31653 32032 32463 33559 34477 34564 35095 36140 36177 36412 36742 37039 37600 37721 37947 38443 38517 38523 38533 38589 38678 39782 40925 40968 41141 41538 41581 42266 42291 43478 43483 43528 44292 44520 44713 44899 45075 45714 45741 46887 47198 50473 50773
- GlyTouCan: G56516VH
- JCGGDB: JCGG-STR000021

References:
- Mochalova L et al. Receptor-binding properties of modern human influenza viruses primarily isolated in Vero and MDCK cells and chicken embryonated eggs. Virology 313:473-80 (2003) PMID:12954214
- Lerner L and Bax A. Application of new, high-sensitivity, 1H-13C-n.m.r.-spectral techniques to the study of oligosaccharides. Carbohydr Res 166:35-46 (1987) PMID:3652076
- Kobata A. The third chains of living organisms--a trail of glycobiology that started from the third floor of building 4 in NIH. Arch Biochem Biophys 426:107-21 (2004) PMID:15158661
